beta-thujone
Apis mellifera, Comparative Toxicogenomics Database, MeSH C005790

Beta-thujone results in increased activity of protein:
- HSTRPA (PMID 29445768)

Interactions in context:
- [beta-thujone results in increased activity of HSTRPA protein] which results in increased uptake of Calcium (PMID 29445768)
